Glycolysis in Leishmania major

Class: Carbohydrate degradation

Sub-pathway: pyruvate from D-glyceraldehyde 3-phosphate
Step 2 of 5: Phosphoglycerate kinase, cytosolic, gene PGKB, UniProt Q27683, EC 2.7.2.3
  (2R)-3-phosphoglycerate + ATP = (2R)-3-phospho-glyceroyl phosphate + ADP [RHEA:14801]
  Cofactors: Mg(2+)
  Location: Cytoplasm
Step 2 of 5: Phosphoglycerate kinase, glycosomal, gene PGKC, UniProt P50312, EC 2.7.2.3
  (2R)-3-phosphoglycerate + ATP = (2R)-3-phospho-glyceroyl phosphate + ADP [RHEA:14801]
  Cofactors: Mg(2+)
  Location: Glycosome
